Long non-coding RNAs and their downstream targets in the regulation of the STAT3 signaling pathway in GC cells
STAT3 Pathway in Gastric Cancer: Signaling, Therapeutic Targeting and Future Prospects. Milad Ashrafizadeh, et al. Biology (Basel). 2020 Jun;9(6):126. PMC7345582, F4

Candidate Homo sapiens genes, from OCR of the figure and alias matching: NEAT1, HOTAIR, SNHG16, JAK2, PVT1, STAT3
